Organism: Bacillus cereus (strain AH187)

Member: Cyclic pyranopterin monophosphate synthase, gene moaC (BCAH187_A4859), UniProt B7HSR1, EC 4.6.1.17
  (8S)-3',8-cyclo-7,8-dihydroguanosine 5'-triphosphate = cyclic pyranopterin phosphate + diphosphate [RHEA:49580]
  Function: Catalyzes the conversion of (8S)-3',8-cyclo-7,8-dihydroguanosine 5'-triphosphate to cyclic pyranopterin monophosphate (cPMP).
  Evidence for the pathway: by sequence model

Pathway: molybdopterin biosynthesis (cofactor biosynthesis) in Bacillus cereus (strain AH187).
